Automatic matches of the figure's words to Homo sapiens gene names (unchecked): ACSL3, ACSL4, DHCR7, SQLE, GPX4, MT-TA

Caption: Peroxidation of PUFA-containing phospholipids is initiated by reactive oxygen species (ROS), which can arise from the iron-catalyzed Fenton reaction. Lipid radicals (L⋅) then react with oxygen to form lipid peroxyl radicals (L-OO⋅), which in turn react with neighboring PUFA-containing phospholipids, thereby producing lipid hydroperoxides (L-OOH) as well as new lipid radicals. This propagation is amplified by iron, which catalyzes the decomposition of hydroperoxides into lipid hydroxyl and lipid alkoxyl radicals. The accumulation of altered lipid species damages membranes and may ultimately lead to ferroptosis if not counteracted. Pediatric cancers utilize numerous mechanisms to escape this form of cell death. GPX4, GR and system xc- work in conjunction to deplete lipid hydroperoxides through reduction. Parallel to this canonical protection, FSP1 regenerates the reduced forms of CoQ and vitamin K, which stop lipid peroxidation by donating electrons to lipid radicals. These antioxidants are synthesized or activated, respectively, through isoprenoid intermediates from the mevalonate pathway. Alongside this, IPP can also be attached to the selenocysteine tRNA as an isopentenyl moiety, promoting translation of the selenoprotein GPX4. The mevalonate pathway is closely linked with the regulation of ferroptosis sensitivity and further provides the antioxidant 7-DHC and squalene. While both molecules suppress ferroptosis, the mechanism for squalene’s effect is incompletely understood. Lastly, ACSL3-mediated MUFA incorporation into phospholipids promotes ferroptosis resistance, whereas ACSL4-mediated PUFA incorporation increases ferroptosis sensitivity. ACSL3, acyl-CoA synthetase long-chain family member 3; ACSL4, acyl-CoA synthetase long-chain family member 4; CoQ, coenzyme Q10; DHCR7, 7-dehydrocholesterol reductase; ER, endoplasmic reticulum; FPP, farnesyl diphosphate; FSP1, ferroptosis suppressor protein 1; GGPP, geranylgeranyl diphosphate; Glu, glutamate; Gly, glycine; GPX4, glutathione peroxidase 4; GR, glutathione reductase; GSH, reduced glutathione; GSSG, oxidized glutathione; IPP, isopentenyl diphosphate; MUFA, monounsaturated fatty acids; NADP+, oxidized nicotinamide adenine dinucleotide phosphate; NADPH, reduced nicotinamide adenine dinucleotide phosphate; PUFA, polyunsaturated fatty acids; ROS, reactive oxygen species; SQLE, squalene epoxidase; System xc-, cystine/glutamate transporter; 7-DHC, 7-dehydrocholesterol. Created in BioRender. Lindemann, V. (2026) https://BioRender.com/luq61dh
Paper: Reprogramming lipid metabolism in pediatric cancers. Vinzent L. Lindemann, et al. Oncogenesis. 2026 Dec;15(1). PMC13276031, F3
Pathway figure: Ferroptosis sensitivity in pediatric cancers
